Cell migration
Organism: Caenorhabditis elegans
Source: Armingol 2022

Ligand -> receptor pairs (+ joins subunits):
- svh-1 -> F11E6.8 (secreted; Plasminogen-like (HGFL) to MST1R (MET receptor); putative based on data)
- slt-1 -> vab-1 (secreted; Slit (dorsal nerve cord) Acts as a clue in this case (WormBook) to EphR; literature supported)
- slt-1 -> unc-5 (secreted; Slit (dorsal nerve cord) to Immunoglobulin; putative based on literature)
- slt-1 -> unc-40 (secreted; Slit (dorsal nerve cord) to Immunoglobulin; literature supported)
- unc-6 -> unc-40 (secreted; Netrin (dorsal-ventral) to Immunoglobulin; literature supported)
- unc-6 -> C27B7.7 (secreted; Netrin (dorsal-ventral) to Ig domain - Receptor; putative based on literature)
- mab-20 -> vab-1 (membrane-bound; Semaphorin (axon guidance) to EphR; putative based on literature)
- mab-20 -> plx-2 (membrane-bound; Semaphorin (axon guidance) to Plexin (semaphorin receptor); literature supported)
- unc-6 -> unc-5 (secreted; Netrin (dorsal-ventral) to Immunoglobulin; literature supported)
- rig-6 -> wrk-1 (membrane-bound; Contactin (IgCAM) to Ephrin co-receptor (IgCAM); literature supported)
- kal-1 -> egl-15 (secreted; Anosmin to FGF-R; literature supported)
- kal-1 -> sax-7 (secreted; Anosmin to CAMs; literature supported)
- slt-1 -> gpn-1 (secreted; Slit (dorsal nerve cord) to Glypican (co-receptor) Frizzled homolog; putative based on literature)
- smp-1 -> plx-2 (secreted; Semaphorin to Plexin (semaphorin receptor); putative based on literature)
- smp-2 -> plx-2 (secreted; Semaphorin to Plexin (semaphorin receptor); putative based on literature)
- slt-1 -> plx-2 (secreted; Slit (dorsal nerve cord) to Plexin (semaphorin receptor); putative based on literature)
- mab-20 -> lad-2 (secreted; Semaphorin (axon guidance) to CAMs (co-receptor); literature supported)
- smp-2 -> plx-1 (secreted; Semaphorin to Plexin (semaphorin receptor); literature supported)
- smp-1 -> plx-1 (secreted; Semaphorin to Plexin (semaphorin receptor); literature supported)
- unc-6 -> sax-3 (secreted; Netrin (dorsal-ventral) to ROBO; putative based on data)
- slt-1 -> sax-3 (secreted; Slit (dorsal nerve cord) to ROBO; literature supported)
- unc-129 -> unc-5 (secreted; BMP non-canonical to Immunoglobulin; literature supported)
- K05F1.5 -> dma-1 (ecm-component; LECT2 to Neuronal tran-mb R; literature supported)
- sax-7 -> dma-1 (membrane-bound; CAMs to Neuronal tran-mb R; literature supported)
- mnr-1 -> dma-1 (membrane-bound; GRIN1 to Neuronal tran-mb R; literature supported)
- efn-4 -> sax-3 (membrane-bound; Ephrin to ROBO; literature supported)
- mab-20 -> sax-3 (membrane-bound; Semaphorin to ROBO; literature supported)

Ligand-side genes: K05F1.5; efn-4 (Ephrin-4); kal-1; mab-20 (Semaphorin-2A); mnr-1 (Menorin); rig-6 (Contactin rig-6); sax-7; slt-1 (Slit homolog 1 protein); smp-1 (Semaphorin-1A); smp-2; svh-1 (Serine protease svh-1); unc-129 (BMP-like protein unc-129); unc-6 (Netrin unc-6)
Receptor genes: C27B7.7 (Ig-like and fibronectin type-III domain-containing protein C27B7.7); F11E6.8; dma-1; egl-15 (Myoblast growth factor receptor egl-15); gpn-1; lad-2; plx-1; plx-2 (Plexin-2); sax-3 (Protein sax-3); sax-7; unc-40 (Netrin receptor unc-40); unc-5 (Netrin receptor unc-5); vab-1 (Ephrin receptor 1); wrk-1